MNXR99188: Fatty-acid--CoA ligase

Reaction: (4Z,7Z,10Z,13Z,16Z)-docosapentaenoyl-CoA (MNXM1106061) + diphosphate (MNXM11) + AMP (MNXM728294) = (4Z,7Z,10Z,13Z,16Z)-docosapentaenoate (MNXM11427) + ATP (MNXM3) + CoA (MNXM727276)
Mass and charge balanced.

The same reaction in each source database:
- BiGG FACOAL2251 (Fatty-acid--CoA ligase): AMP C10H12N5O7P + Diphosphate + Docosa-4,7,10,13,16-pentaenoyl coenzyme A = ATP C10H12N5O13P3 + Coenzyme A + Docosa-4,7,10,13,16-pentaenoic acid (n-6)
- BiGG HMR_3001 (Long-Chain-Fatty-Acid Coenzyme A Ligase): AMP C10H12N5O7P + Diphosphate + Docosa-4,7,10,13,16-pentaenoyl coenzyme A = Coenzyme A + ATP C10H12N5O13P3 + Docosa-4,7,10,13,16-pentaenoic acid (n-6)
